A compound

## Properties
Formula: C47H78O19
Exact mass: 946.5137
Mol weight: 947.1108

## Classification
Phytochemical compounds > Terpenoids > Triterpenoids (C30) > Protostanes

This compound is Astragaloside V.
KEGG compound C17800

## Cross-references
PubChem: 163311823
